MNXR182229: CDP-D-xylulose reductase

Reaction: NADH (MNXM10) + H(+) (MNXM1) + CDP-D-xylulose (MNXM97459) = NAD(+) (MNXM8) + CDP-D-arabinitol (MNXM98002)
Mass and charge balanced.
Compounds:
- NADH (MNXM10; chebi:57945), C21H27N7O14P2, charge -2, SMILES NC(=O)C1=CN([C@@H]2O[C@H](COP(=O)([O-])OP(=O)([O-])OC[C@H]3O[C@@H](N4C=NC5=C4N=CN=C5N)[C@H](O)[C@@H]3O)[C@@H](O)[C@H]2O)C=CC1
- H(+) (MNXM1; mnx:PROTON), H, charge 1, SMILES [H+]
- CDP-D-xylulose (MNXM97459; metacycM:CPD-14116), C14H21N3O15P2, charge -2, SMILES NC1=NC(=O)N([C@@H]2O[C@H](COP(=O)([O-])OP(=O)([O-])OC[C@@H](O)[C@H](O)C(=O)CO)[C@@H](O)[C@H]2O)C=C1
- NAD(+) (MNXM8; chebi:57540), C21H26N7O14P2, charge -1, SMILES NC(=O)C1=CC=C[N+]([C@@H]2O[C@H](COP(=O)([O-])OP(=O)([O-])OC[C@H]3O[C@@H](N4C=NC5=C4N=CN=C5N)[C@H](O)[C@@H]3O)[C@@H](O)[C@H]2O)=C1
- CDP-D-arabinitol (MNXM98002; metacycM:CPD-14117), C14H23N3O15P2, charge -2, SMILES NC1=NC(=O)N([C@@H]2O[C@H](COP(=O)([O-])OP(=O)([O-])OC[C@@H](O)[C@H](O)[C@H](O)CO)[C@@H](O)[C@H]2O)C=C1

The same reaction in each source database:
- ModelSEED rxn37180 (CDP-D-xylulose reductase; RXN-13105.c.metaexp.NAD_NADH): NADH + H+ + CDP-D-xylulose = NAD + CDP-D-arabinitol
